MNXR197333: Aminotransferase

Reaction: (S)-3-methyl-2-oxopentanoate (MNXM1363845) + L-tryptophan (MNXM741553) = indole-3-pyruvate (MNXM315) + L-isoleucine (MNXM728337)
Mass and charge balanced.
Compounds:
- (S)-3-methyl-2-oxopentanoate (MNXM1363845; chebi:35146), C6H9O3, charge -1, SMILES CC[C@H](C)C(=O)C(=O)[O-]
- L-tryptophan (MNXM741553; chebi:57912), C11H12N2O2, charge 0, SMILES [NH3+][C@@H](CC1=CNC2=C1C=CC=C2)C(=O)[O-]
- indole-3-pyruvate (MNXM315; chebi:17640), C11H8NO3, charge -1, SMILES O=C([O-])C(=O)CC1=CNC2=C1C=CC=C2
- L-isoleucine (MNXM728337; chebi:58045), C6H13NO2, charge 0, SMILES CC[C@H](C)[C@H]([NH3+])C(=O)[O-]

The same reaction in each source database:
- ModelSEED rxn11203 (Aminotransferase; rll_26): L-Tryptophan + 3MOP = Indolepyruvate + L-Isoleucine
